Automatic matches of the figure's words to Homo sapiens gene names (unchecked): NFKB1, ATP8A2, PPARGC1A, GCLC, UGCG, PIK3CA, PIK3CB, PIK3CD, PIK3CG, PIK3R3, PIK3R4, PIK3R5, PIK3R6, PIK3R1, PIK3R2, AKT1, AKT2, AKT3, IRS1, MYH14, MYO6, MYO10, MYO16, MYO19, MYH1, MYH10, MYH11, MYH13, MYH15, MYH16, MYH2, MYH3, MYH4, MYH6, MYH7, MYH7B, MYH8, MYH9, MYO1A, MYO1B, MYO1C, MYO1D, MYO1E, MYO1F, MYO1G, MYO1H, MYO3A, MYO3B, MYO5A, MYO5B, MYO5C, MYO7A, MYO7B, MYO9A, MYO9B, MYO15A, MYO15B, MYO18A, MYO18B, MYL1, MYL3, MYL4, MYL6, MYL6B, MYL10, MYL12A, MYL12B, MYL2, MYL5, MYL7, MYL9, MYL11, FBN1

Caption: The pathological mechanisms of the lipid metabolism axis within the muscle microenvironment. GCs provoke severe muscular lipid accumulation and energy metabolism disorders. The subsequent lipotoxicity and ROS overproduction disrupt mitochondrial function and intensely activate oxidative stress pathways. Furthermore, GCs inhibit the IRS-1/PI3K/Akt/mTOR pathway, critically reducing myofibrillar protein synthesis, while activating NF-κB pathways to accelerate myosin degradation. Ultimately, this intense lipotoxicity precipitates rapid myofibrillar degeneration and muscle atrophy. Solid arrows indicate direct molecular activation or pathological progression. Upward and downward arrows (↑/↓) denote upregulation or downregulation
Paper: Bone and muscle crosstalk in steroid-induced osteonecrosis of the femoral head: a four-axis pathophysiological framework. Yan Yan, et al. Front Immunol. 2026 Apr 01;17(NA). PMC13078987, F4
Pathway figure: Pathological mechanisms of the lipid metabolism axis within the muscle microenvironment
